MNXR171871: reaction in the MetaNetX namespace

Reaction: 6 Fe(II)-[cytochrome b5] (MNXM1090125) + 3 O2 (MNXM735438) + 4alpha-methyl-5alpha-cholest-7-en-3beta-ol (MNXM736078) = 6 Fe(III)-[cytochrome b5] (MNXM1090126) + 4alpha-carboxy-5alpha-cholest-7-en-3beta-ol (MNXM748169) + 4 H2O (WATER)
Not balanced or not checked.
Compounds:
- Fe(II)-[cytochrome b5] (MNXM1090125; rheaG:10438)
- O2 (MNXM735438; chebi:15379), O2, charge 0, SMILES O=O
- 4alpha-methyl-5alpha-cholest-7-en-3beta-ol (MNXM736078; chebi:18378), C28H48O, charge 0, SMILES CC(C)CCC[C@@H](C)[C@H]1CC[C@H]2C3=CC[C@H]4[C@H](C)[C@@H](O)CC[C@]4(C)[C@H]3CC[C@]12C
- Fe(III)-[cytochrome b5] (MNXM1090126; rheaG:10439)
- 4alpha-carboxy-5alpha-cholest-7-en-3beta-ol (MNXM748169; chebi:145943), C28H45O3, charge -1, SMILES CC(C)CCC[C@@H](C)[C@H]1CC[C@H]2C3=CC[C@H]4[C@H](C(=O)[O-])[C@@H](O)CC[C@]4(C)C3CC[C@]12C
- H2O (WATER; mnx:WATER), H2O, charge 0, SMILES [H]O[H]

The same reaction in each source database:
- Rhea 62768: 4alpha-methyl-5alpha-cholest-7-en-3beta-ol + 6 Fe(II)-[cytochrome b5] + 3 O2 + 5 H(+) = 4alpha-carboxy-5alpha-cholest-7-en-3beta-ol + 6 Fe(III)-[cytochrome b5] + 4 H2O
